Automatic matches of the figure's words to Homo sapiens gene names (unchecked): AR, ASL, TH

Caption: Diagram of urea cycle, NOS and degradation of arginine and asparagine. The urea cycle converts ammonia to urea. The cycle “begins” in hepatic mitochondria, where ammonia (NH4), HCO3 and ATP form carbamyl phosphate in a reaction catalyzed by carbamyl phosphate synthetase (CPSI). N-acetylglutamate (NAG), formed from glutamate and acetyl-CoA via N-acetylglutamate synthetase is an obligatory effector of CPSI and an important regulator of ureagenesis. Various influences, including dietary protein, arginine and corticosteroids, augment the concentration of NAG. Carbamyl phosphate condenses with ornithine to yield citrulline in the ornithine transcarbamylase (OTC) reaction. In the hepatic cytosol, citrulline reacts with aspartate to form argininosuccinate, catalyzed by argininosuccinate synthetase (ASS). Argininosuccinate lyase (ASL) cleaves argininosuccinate to form fumarate, which is oxidized in the tricarboxylic acid cycle (TCA), and arginine, which is hydrolyzed to urea and ornithine via hepatic arginase (ARG). Arginine is also the precursor for the biosynthesis of nitric oxide (NO). NO is synthesized via nitric oxide synthase (NOS), this pathway draws arginine from the urea cycle, alternatively, arginine may undergo proteolysis to become asymmetric dimethylarginine (ADMA), which acts as an endogenous competitive inhibitor of NOS and causes local vasoconstriction. ADMA has been proposed as an independent biomarker of endothelial dysfunction: the arginine/ADMA ratio provides information on arginine bioavailability for production of NO. Symmetric dimethylarginine (SDMA) is another methylated analogue of arginine found in humans. Aspartate transaminase (ASAT) catalyzes the reversible transfer of an α-amino group between aspartate and glutamate. The enzyme asparagine synthetase (AS) produces asparagine and glutamate from aspartate and glutamine. In the asparagine synthetase reaction, ATP is used to activate aspartate. On the other hand, the enzyme asparaginase (ASN) catalyzes the hydrolysis of l-asparagine into aspartate and ammonia. NMMA, N-methylarginine.
Paper: Persistent hyperammonia and altered concentrations of urea cycle metabolites in a 5-day swine experiment of sepsis. Manuela Ferrario, et al. Sci Rep. 2021;11:18430. PMC8445921, F5
Pathway figure: Persistent hyperammonia and altered concentrations of urea cycle metabolites in a 5-day swine experiment of sepsis
